Relations of Homo sapiens PTDSS1 in HumanCyc, through Pathway Commons
Pathway Commons derived these pairs by rule from the database's reactions. Any PMIDs belong to those reactions, and may not test the pair.

PTDSS1 catalyses a step that follows the step catalysed by CBS [PMID 19014349, 19531479]; CEPT1 [PMID 9642289, 10191259, 10893425, 12216837, 12221122, 19014349]; CHPT1 [PMID 19014349]; LPCAT1 [PMID 9642289, 16243729, 16704971, 16864775, 17182612, 18195019 and 3 more]; LPCAT2 [PMID 9642289, 16243729, 16704971, 16864775, 17182612, 18195019 and 3 more]; LPCAT3 [PMID 9642289, 16243729, 16704971, 16864775, 17182612, 18195019 and 3 more]; LPCAT4 [PMID 9642289, 16243729, 16704971, 16864775, 17182612, 18195019 and 3 more]; PSPH [PMID 9188776, 9573387, 9642289, 12213811, 19014349]; PTDSS2 [PMID 19014349]; SHMT1 [PMID 8505317, 8611185, 9038835, 19014349]; SHMT2 [PMID 8999870, 19014349]; SLC1A4 [PMID 14530974, 19014349]; SLC38A5 [PMID 12845534, 19014349]; SLC6A18 [PMID 19014349, 19478081]; VPS29 [PMID 16737443, 19014349].
PTDSS1 catalyses a step that precedes the step catalysed by CHAT [PMID 1339386, 9642289, 10861222, 19014349]; CHDH [PMID 19014349, 23906661]; CHKA [PMID 9642289, 17007874, 19014349, 19915674]; CHKB [PMID 9642289, 17007874, 19014349, 19915674]; PISD [PMID 19014349]; PLA1A [PMID 10196188, 19014349]; PTDSS2 [PMID 19014349].